tetrahydrodeoxycorticosterone
Rattus norvegicus, Comparative Toxicogenomics Database, MeSH C009413

Tetrahydrodeoxycorticosterone results in decreased expression of protein:
- Gabrd (PMID 16914187)

Effects on cell and tissue processes:
- tetrahydrodeoxycorticosterone results in increased inhibitory postsynaptic potential, in Neocortex, Pyramidal Cells (PMID 7606250)
